N-((1-(4-Fluorophenyl)-1H-1,2,3-triazol-4-yl)methyl)-2-methylene-3-oxo-olean-12-en-28-amide Induces Apoptosis in Human Breast Cancer Cells by Stimulating Oxidative Stress and Inhibiting the Notch-Akt Signaling Pathway
N-((1-(4-Fluorophenyl)-1H-1,2,3-triazol-4-yl)methyl)-2-methylene-3-oxo-olean-12-en-28-amide Induces Apoptosis in Human Breast Cancer Cells by Stimulating Oxidative Stress and Inhibiting the Notch-Akt Signaling Pathway. Xiaorui Li, et al. Oxid Med Cell Longev. 2022;2022:8123120. PMC9068303, F8

Proposed model for ZQL-4c-induced cell death in breast cancer cells.

Possible Homo sapiens genes, matched automatically to the figure's text: CCNB1, CCND1, STAT3, MTOR
